Pathway figure: General schemes of the NAD+ metabolic pathway
Paper: Supplementation of Nicotinic Acid and Its Derivatives Up-Regulates Cellular NAD+ Level Rather than Nicotinamide Derivatives in Cultured Normal Human Epidermal Keratinocytes. Takahiro Oyama, et al. Life (Basel). 2024 Mar;14(3). PMC10971338, F1
Candidate Homo sapiens genes, from OCR of the figure and alias matching: NRK, NAPRT, NAMPT, QPRT, CD38

Caption: General schemes of the NAD+ metabolic pathway. The scheme of the central part of the NAD+ metabolic pathway. The enzymes are depicted as circles. Arrows illustrate the synthetic route of NAD+. The dotted arrow illustrates the catabolic route of NAD+. CD, cluster of differentiation; NA, nicotinic acid; NAD+, nicotinamide adenine dinucleotide; NADS, NAD synthetase; NAM, nicotinamide; NAMN, nicotinic acid mononucleotide; NAMPT, nicotinamide phosphoribosyltransferase; NAR, nicotinic acid riboside; NMN, nicotinamide mononucleotide; NMNAT, nicotinamide mononucleotide adenylyl transferase; NR, nicotinamide riboside; NRK, nicotinamide riboside kinase; PARP, poly(ADP-ribose) polymerase; QPRT, quinolinate phosphoribosyltransferase; SIRT, sirtuin; TRYP, tryptophan. ?: unconfirmed part of the pathway
